Kinetic measurements of one enzymatic reaction
Homo sapiens: pyridoxal phosphatase (EC 3.1.3.74). Source: Kinetic analysis and chemical modification of vitamin B6 phosphatase from human erythrocytes (PMID 8125926).
  forward direction; tissue erythrocyte; pH 7.4, 37 °C; concentration(unknown compound) 2e-05 to 0.00016 mg/ml, concentration(N-(5-Phospho-4-pyridoxyl)glycine) 5e-06 to 8e-05 M, Km(N-(5-Phospho-4-pyridoxyl)glycine) 1.43e-05 ± 1.12e-06 M, Vmax 2.983e-05 ± 1.333e-06 mol s^-1 g^-1, Vmax/Km(N-(5-Phospho-4-pyridoxyl)glycine) 1e+04 s^-1 g^-1

Reaction: H2O + N-(5-Phospho-4-pyridoxyl)glycine <-> Phosphate + 4-Pyridoxylglycine (SABIO-RK)
MetaNetX Reaction: MNXR129574